Pathway: AMP biosynthesis via salvage pathway
Organism: Prochlorococcus marinus (strain MIT 9301)

Class: Purine metabolism

Sub-pathway: AMP from ADP
Step 1 of 1: Adenylate kinase, gene adk (P9301_17301), UniProt A3PF28, EC 2.7.4.3
  AMP + ATP = 2 ADP [RHEA:12973]
  Location: Cytoplasm
  Evidence for the pathway: by sequence model

Sub-pathway: AMP from adenine
Step 1 of 1: Adenine phosphoribosyltransferase, gene apt (P9301_14411), UniProt A3PE89, EC 2.4.2.7
  AMP + diphosphate = 5-phospho-alpha-D-ribose 1-diphosphate + adenine [RHEA:16609]
  Location: Cytoplasm
  Evidence for the pathway: by sequence model
